Pathway: 7-cyano-7-deazaguanine biosynthesis
Organism: Burkholderia orbicola (strain MC0-3)

Class: Purine metabolism

Member: 7-cyano-7-deazaguanine synthase, gene queC (Bcenmc03_3135), UniProt B1K0I8, EC 6.3.4.20
  7-carboxy-7-carbaguanine + NH4(+) + 2 ATP => 7-cyano-7-carbaguanine + 2 AMP + 2 diphosphate + 2 H(+) [RHEA:27982]
  7-carboxy-7-carbaguanine + ATP + H(+) => 7-carboxyadenylyl-7-carbaguanine + diphosphate [RHEA:85175]
  7-carboxyadenylyl-7-carbaguanine + NH4(+) => 7-amido-7-carbaguanine + AMP + 2 H(+) [RHEA:85179]
  7-amido-7-carbaguanine + ATP => 7-iminomethyladenylyl-7-carbaguanine + diphosphate [RHEA:85183]
  7-iminomethyladenylyl-7-carbaguanine => 7-cyano-7-carbaguanine + AMP + H(+) [RHEA:85187]
  Cofactors: Zn(2+)
  Evidence for the pathway: by sequence model
